Pathway figure: S1P receptor-mediated signalling in the heart
Paper: Sphingosine-1-phosphate receptor signalling in the heart. Christopher K. Means, et al. Cardiovasc Res. 2009 May 1;82(2):193-200. PMC2721649, F1

Caption: S1P receptor-mediated signalling in the heart. Activation of the S1P1 receptor induces negative inotropy through effects of Gαi to decrease cAMP concentration and effects of Gβγ on ion channels. The S1P2 receptor is the primary receptor for mediating Rho activation and this receptor mediated pathway may participate in cardioprotection. The S1P3 receptor is the primary receptor coupling to PLC and the activation of this receptor also results in bradycardia. While the S1P2 and S1P3 receptors appear to collaborate in providing cardioprotection from ischaemia reperfusion injury in vivo, the S1P1 receptor has been suggested to be cardioprotective in the isolated cardiomyocytes.
